Organism: Fusarium cortaderiae

Member: Trichodiene synthase, gene TRI5, UniProt Q7LJF8, EC 4.2.3.6
  (2E,6E)-farnesyl diphosphate = trichodiene + diphosphate [RHEA:12052]
  Function: TS is a member of the terpene cyclase group of enzymes. It catalyzes the isomerization and cyclization of farnesyl pyro-phosphate to form trichodiene, the first cyclic intermediate in the biosynthetic pathway for trichothecenes. It serves to branch trichothecene biosynthesis from the isoprenoid pathway.

Pathway: trichothecene biosynthesis (sesquiterpene biosynthesis) in Fusarium cortaderiae.
